Pathway or functional system: Thiamine biosynthesis
Organism: Bacteria and Archaea
Source: COG database 2024

Orthologous groups:
- ThiI: Adenylyl- and sulfurtransferase ThiI (thiamine and tRNA 4-thiouridine biosynthesis) (COG0301; category coenzyme transport and metabolism, translation, ribosomal structure and biogenesis; PMID 22773787; PDB 1VBK)
- ThiD: Hydroxymethylpyrimidine/phosphomethylpyrimidine kinase (COG0351; category coenzyme transport and metabolism; PMID 17351295; PDB 1Y9X)
- ThiE: Thiamine monophosphate synthase (COG0352; category coenzyme transport and metabolism; PMID 19060138; PDB 1G4T)
- ThiC: 4-amino-2-methyl-5-hydroxymethylpyrimidine (HMP) synthase ThiC (COG0422; category coenzyme transport and metabolism; PMID 15326535; PDB 3EPN)
- ThiL: Thiamine monophosphate kinase (COG0611; category coenzyme transport and metabolism; PDB 5CC8)
- ThiH: 2-iminoacetate synthase ThiH/Menaquinone biosynthesis enzymes MqnC and MqnE (COG1060; category coenzyme transport and metabolism; PMID 18801996; PDB 4WCX)
- ThiN: Thiamine pyrophosphokinase (COG1564; category coenzyme transport and metabolism; PDB 1IG0)
- ThiR: Thiamin biosynthesis enzyme, contains thiamin monophosphate synthase domain (COG1992; category coenzyme transport and metabolism; PMID 28115546; PDB 2PB9)
- ThiG: Thiazole synthase ThiGH, ThiG subunit (thiamin biosynthesis) (COG2022; category coenzyme transport and metabolism; PDB 1TYG)
- ThiS: Sulfur carrier protein ThiS/TtuB (thiamine biosynthesis, tRNA 2-thiouridylation) (COG2104; category coenzyme transport and metabolism, translation, ribosomal structure and biogenesis; PMID 27878988, 32265486; PDB 1F0Z)
- ThiM: Hydroxyethylthiazole kinase, sugar kinase family (COG2145; category coenzyme transport and metabolism; PDB 1C3Q)
